Gelatin (cpd11879) in ModelSEED biochemistry

Synonyms: Gelatine

KEGG C01498; MetaCyc CPD-13419

Formed in:
- 7 H+ [inside] + Gelatin [outside] <=> 7 H+ [outside] + Gelatin [inside] (rxn12621)